Pathway figure: Oscillatory Behaviors of microRNA Networks: Emerging Roles in Retinal Development
Paper: Oscillatory Behaviors of microRNA Networks: Emerging Roles in Retinal Development. Elizabeth S. Fishman, et al. Front Cell Dev Biol. 2022;10:831750. PMC8847441, F5
Text mining of the figure suggests these Homo sapiens genes: NOTCH1, RBPJ, HES1, HES5
Text mining of the figure suggests these Mus musculus genes: Notch1, Cor, Rbpj, Hes1, Hes5

Caption: Summary of the Notch pathway. Notch signaling is initiated when a transmembrane Notch receptor (Notch1-4) on one cell is activated by a neighboring cell’s ligand (Delta, Jagged/Serrate), prompting proteolytic cleavage events by ADAM and γ-secretase to release the Notch receptor’s intracellular domain (NICD). Inside the cell, NICD translocates into the nucleus to form a transcriptional complex with a number of co-activators to in turn activate the expression of genes, including the Hes and Hey families. The miRNA miR-9 regulates several members of this pathway.
